PID1: innate immunity interactions
Curated in InnateDB. Organism: Homo sapiens.

EGR1 interacts with PID1 (physical association; PID1 dna). chromatin immunoprecipitation assay, lymphocyte, chronic myeloid leukemia cell line, PMID 20690147